Compound: Imidazole-4-acetate
KEGG compound C02835
Also called: Imidazoleacetic acid; 4-Imidazoleacetate

## Properties
- Formula: C5H6N2O2
- Exact mass: 126.0429
- Mol weight: 126.11

## Reactions
- Imidazole-4-acetaldehyde + NAD+ + H2O <=> Imidazole-4-acetate + NADH + H+ (R04065, EC 1.2.1.3)
- Imidazole-4-acetate + Oxygen + NADH + H+ <=> 4-Imidazolone-5-acetate + NAD+ + H2O (R04066, EC 1.14.13.5)
- ATP + Imidazole-4-acetate + 5-Phospho-alpha-D-ribose 1-diphosphate + H2O <=> ADP + Orthophosphate + 1-(5-Phosphoribosyl)imidazole-4-acetate + Diphosphate (R04068, EC 6.3.4.8)

## Pathways
- Histidine metabolism (map00340)
- Metabolic pathways (map01100)

## Cross-references
- CAS: 645-65-8
- PubChem: 5778
- NIKKAJI: J38.564F
